phenylnannolone A, phenylnannolone B, phenylnannolone C biosynthetic gene cluster from Nannocystis pusilla (MIBiG BGC0000122)

Organism: Nannocystis pusilla (NCBI taxon 889268)
Biosynthetic class: PKS, Type I
Locus: KF739396.1. Evidence linking the locus to the compound: Enzymatic assays
Annotation: completeness partial, quality questionable.

Compounds
- phenylnannolone A: C19H18O2, 278.1307 Da; SMILES CC\C(\C=C\C1=CC=CC(=O)O1)=C/C=C/C1=CC=CC=C1; bioactivity: inhibitor; database ids npatlas:NPA09546, chemspider:27024549
- phenylnannolone B: C18H16O2, 264.1150 Da; SMILES C\C(\C=C\C1=CC=CC(=O)O1)=C/C=C/C1=CC=CC=C1; database ids npatlas:NPA07826, chemspider:27024550
- phenylnannolone C: C19H18O3, 294.1256 Da; SMILES CC\C(\C=C\C1=CC=CC(=O)O1)=C/C=C/C1=CC=C(O)C=C1; database ids npatlas:NPA02006, chemspider:27024550

cinnamic acid is adenylated by the AMP-ligase domain in the loading module to yield phenylnannolone A. The activity assay also showed reduced activation of p-coumaric acid which yields phenylnannolone C. \nfirst BCC/PKS system in microbial biosynthesis\nphn1 most likely involved in ethylmalonyl-CoA biosynthesis\nAT1 predominantly accepts ethylmalonyl-CoA to give rise to phenylnannolone A. However, phenylnannolone B, which contains a methyl instead of an ethyl branch, was also isolated. this indicates that AT1 can also accept methylmalonyl-CoA. Phenylnannolone A, however, is the dominant metabolite thus suggesting a preference for ethylmalonyl-CoA (which is in agreement with the bioinformatic analysis)\nThe TE releases the polyketide under pyrone ring formation which is uncommon for modular typ I PKS systems

Genes, in cluster order
- AHN85652.1 (146 aa, + strand): hypothetical protein
- phn2 (AHN85651.1; 7362 aa, - strand): Phn2. role: scaffold biosynthesis (shown by activity assay); domain order CAL_domain - PKS_PP - PKS_KS(Modular-KS) - PKS_AT - PKS_DH - PKS_KR - PKS_PP - PKS_KS(Modular-KS) - PKS_AT - PKS_DH - PKS_KR - PKS_PP - PKS_KS(Modular-KS) - PKS_AT - PKS_PP - PKS_KS(Modular-KS) - PKS_AT - PKS_DH - PKS_KR - PKS_PP
- phn1 (AHN85650.1; 557 aa, - strand): Phn1. role: precursor biosynthesis
- AHN85649.1 (278 aa, + strand): hypothetical protein
- AHN85648.1 (297 aa, - strand): hypothetical protein. predicted role: regulatory
- AHN85647.1 (141 aa, - strand): hypothetical protein
- AHN85646.1 (152 aa, - strand): hypothetical protein
- AHN85645.1 (290 aa, - strand): hypothetical protein
- AHN85644.1 (568 aa, + strand): hypothetical protein

Assembly line
Module 0 on phn2 (PKS trans at starter): ligase - ACP
Module 1 on phn2 (PKS modular): ketosynthase - acyltransferase - ketoreductase (stereochemistry A) - dehydratase - ACP
Module 2 on phn2 (PKS modular): ketosynthase - acyltransferase - ketoreductase (stereochemistry A) - dehydratase - ACP
Module 3 on phn2 (PKS modular): ketosynthase - acyltransferase - ACP
Module 4 on phn2 (PKS modular): ketosynthase - acyltransferase - ketoreductase (stereochemistry B) - dehydratase - ACP

References: PMID 24677362, PMID 19040244